Tse3 (tse3, PA3484)

Organism: Pseudomonas aeruginosa PAO1
Location: Extracellular
Specific function: lysozyme activity

Gene Ontology
Function: lysozyme activity